Data on one enzyme class from the literature (BRENDA)
Reaction: (+)-thujan-3-ol + NAD(P)+ = (+)-thujan-3-one + NAD(P)H + H+
Natural substrates and products in Tanacetum vulgare: (+)-thujan-3-ol + NAD(P)+ -> (+)-thujan-3-one + NAD(P)H + H+ [Croteau 1980]; leaves of Tanacetum vulgare catalyse the pyridine nucleotide-dependent dehydrogenation of D-3-thujanol to D-3-thujone [Croteau 1980]
Cofactors in Tanacetum vulgare: NAD(P)+ (TDH shows a slight preference for NAD+ over NADP+ as cofactor) [Croteau 1980]
KM in Tanacetum vulgare: 0.04 mM for (+)-thujan-3-ol (pH 8.0, 30°C) [Croteau 1980]
Source tissue in Tanacetum vulgare: leaf [Croteau 1980]
Molecular weight in Tanacetum vulgare: 66500 Da (gel filtration) [Croteau 1980]
pH optimum in Tanacetum vulgare: 8 [Croteau 1980]
pH range in Tanacetum vulgare: 6.7-9.3 (50% of maximal activity at pH 6.7 and pH 9.3) [Croteau 1980]
Temperature optimum in Tanacetum vulgare: 30 °C (assay at) [Croteau 1980]
Storage in Tanacetum vulgare: the partially purified enzyme is most stable in 50 mM sodium phosphate buffer, pH 8.0 [Croteau 1980]
Purification in Tanacetum vulgare: native enzyme partially by gel filtration [Croteau 1980]

Enzyme: EC 1.1.1.323: (+)-thujan-3-ol dehydrogenase.
Class: Oxidoreductases > Acting on the CH-OH group of donors > With NAD+ or NADP+ as acceptor
Synonyms: d-3-thujanol dehydrogenase, TDH
Protein in Tanacetum vulgare: studied in [Croteau 1980]
Names used in Tanacetum vulgare: TDH [Croteau 1980]

References:
[Croteau 1980] Croteau, R.; Felton, N. Substrate specificity of monoterpenol dehydrogenases from Foeniculum vulgare and Tanacetum vulgare (1980), Phytochemistry, 19, 1343-1347.